CTCF-nucleophosmin-PARP-HIS-KPNA-LMNA-TOP complex

Organism: Homo sapiens

Subunits:
Transcriptional repressor CTCF (CTCF, UniProt P49711). Chromatin binding factor that binds to DNA sequence specific sites. Involved in transcriptional regulation by binding to chromatin insulators and preventing interaction between promoter and nearby enhancers and silencers. Acts as transcriptional repressor binding to promoters of vertebrate MYC gene and BAG1 gene. Also binds to the PLK and PIM1 promoters. Acts as a transcriptional activator of APP. Regulates APOA1/C3/A4/A5 gene cluster and controls MHC class II gene expression. Plays an essential role in oocyte and preimplantation embryo development by activating or repressing transcription. Seems to act as tumor suppressor. Plays a critical role in the epigenetic regulation. Participates in the allele-specific gene expression at the imprinted IGF2/H19 gene locus. On the maternal allele, binding within the H19 imprinting control region (ICR) mediates maternally inherited higher-order chromatin conformation to restrict enhancer access to IGF2. Plays a critical role in gene silencing over considerable distances in the genome. Preferentially interacts with unmethylated DNA, preventing spreading of CpG methylation and maintaining methylation-free zones. Inversely, binding to target sites is prevented by CpG methylation. Plays a important role in chromatin remodeling. Can dimerize when it is bound to different DNA sequences, mediating long-range chromatin looping. Mediates interchromosomal association between IGF2/H19 and WSB1/NF1 and may direct distant DNA segments to a common transcription factory. Causes local loss of histone acetylation and gain of histone methylation in the beta-globin locus, without affecting transcription. When bound to chromatin, it provides an anchor point for nucleosomes positioning. Seems to be essential for homologous X-chromosome pairing. May participate with Tsix in establishing a regulatable epigenetic switch for X chromosome inactivation. May play a role in preventing the propagation of stable methylation at the escape genes from X- inactivation. Involved in sister chromatid cohesion. Associates with both centromeres and chromosomal arms during metaphase and required for cohesin localization to CTCF sites. Regulates asynchronous replication of IGF2/H19.
Histone H2A.Z (H2AFZ, UniProt P0C0S5). Variant histone H2A which replaces conventional H2A in a subset of nucleosomes. Nucleosomes wrap and compact DNA into chromatin, limiting DNA accessibility to the cellular machineries which require DNA as a template. Histones thereby play a central role in transcription regulation, DNA repair, DNA replication and chromosomal stability. DNA accessibility is regulated via a complex set of post-translational modifications of histones, also called histone code, and nucleosome remodeling. May be involved in the formation of constitutive heterochromatin. May be required for chromosome segregation during cell division.
Histone H2A type 2-A (HIST2H2AA3, UniProt Q6FI13). Core component of nucleosome. Nucleosomes wrap and compact DNA into chromatin, limiting DNA accessibility to the cellular machineries which require DNA as a template. Histones thereby play a central role in transcription regulation, DNA repair, DNA replication and chromosomal stability. DNA accessibility is regulated via a complex set of post-translational modifications of histones, also called histone code, and nucleosome remodeling
Importin subunit alpha-1 (KPNA1, UniProt P52294). Functions in nuclear protein import as an adapter protein for nuclear receptor KPNB1. Binds specifically and directly to substrates containing either a simple or bipartite NLS motif. Docking of the importin/substrate complex to the nuclear pore complex (NPC) is mediated by KPNB1 through binding to nucleoporin FxFG repeats and the complex is subsequently translocated through the pore by an energy requiring, Ran- dependent mechanism. At the nucleoplasmic side of the NPC, Ran binds to importin-beta and the three components separate and importin-alpha and -beta are re-exported from the nucleus to the cytoplasm where GTP hydrolysis releases Ran from importin. The directionality of nuclear import is thought to be conferred by an asymmetric distribution of the GTP- and GDP-bound forms of Ran between the cytoplasm and nucleus. In vitro, mediates the nuclear import of human cytomegalovirus UL84 by recognizing a non- classical NLS
Importin subunit alpha-3 (KPNA3, UniProt O00505). Functions in nuclear protein import as an adapter protein for nuclear receptor KPNB1. Binds specifically and directly to substrates containing either a simple or bipartite NLS motif. Docking of the importin/substrate complex to the nuclear pore complex (NPC) is mediated by KPNB1 through binding to nucleoporin FxFG repeats and the complex is subsequently translocated through the pore by an energy requiring, Ran- dependent mechanism. At the nucleoplasmic side of the NPC, Ran binds to importin-beta and the three components separate and importin-alpha and -beta are re-exported from the nucleus to the cytoplasm where GTP hydrolysis releases Ran from importin. The directionality of nuclear import is thought to be conferred by an asymmetric distribution of the GTP- and GDP-bound forms of Ran between the cytoplasm and nucleus. In vitro, mediates the nuclear import of human cytomegalovirus UL84 by recognizing a non- classical NLS. Recognizes NLSs of influenza A virus nucleoprotein probably through ARM repeats 7-9
Prelamin-A/C (LMNA, UniProt P02545). Lamins are components of the nuclear lamina, a fibrous layer on the nucleoplasmic side of the inner nuclear membrane, which is thought to provide a framework for the nuclear envelope and may also interact with chromatin. Lamin A and C are present in equal amounts in the lamina of mammals. Plays an important role in nuclear assembly, chromatin organization, nuclear membrane and telomere dynamics. Required for normal development of peripheral nervous system and skeletal muscle and for muscle satellite cell proliferation. Required for osteoblastogenesis and bone formation. Also prevents fat infiltration of muscle and bone marrow, helping to maintain the volume and strength of skeletal muscle and bone.
Nucleophosmin (NPM1, UniProt P06748). Involved in diverse cellular processes such as ribosome biogenesis, centrosome duplication, protein chaperoning, histone assembly, cell proliferation, and regulation of tumor suppressors p53/TP53 and ARF. Binds ribosome presumably to drive ribosome nuclear export. Associated with nucleolar ribonucleoprotein structures and bind single-stranded nucleic acids. Acts as a chaperonin for the core histones H3, H2B and H4. Stimulates APEX1 endonuclease activity on apurinic/apyrimidinic (AP) double-stranded DNA but inhibits APEX1 endonuclease activity on AP single-stranded RNA. May exert a control of APEX1 endonuclease activity within nucleoli devoted to repair AP on rDNA and the removal of oxidized rRNA molecules. In concert with BRCA2, regulates centrosome duplication. Regulates centriole duplication: phosphorylation by PLK2 is able to trigger centriole replication. Negatively regulates the activation of EIF2AK2/PKR and suppresses apoptosis through inhibition of EIF2AK2/PKR autophosphorylation.
Poly [ADP-ribose] polymerase 1 (PARP1, UniProt P09874), EC 2.4.2.30. Involved in the base excision repair (BER) pathway, by catalyzing the poly(ADP-ribosyl)ation of a limited number of acceptor proteins involved in chromatin architecture and in DNA metabolism. This modification follows DNA damages and appears as an obligatory step in a detection/signaling pathway leading to the reparation of DNA strand breaks. Mediates the poly(ADP-ribosyl)ation of APLF and CHFR. Positively regulates the transcription of MTUS1 and negatively regulates the transcription of MTUS2/TIP150. With EEF1A1 and TXK, forms a complex that acts as a T-helper 1 (Th1) cell-specific transcription factor and binds the promoter of IFN-gamma to directly regulate its transcription, and is thus involved importantly in Th1 cytokine production.
DNA topoisomerase 2-alpha (TOP2A, UniProt P11388), EC 5.99.1.3. Control of topological states of DNA by transient breakage and subsequent rejoining of DNA strands. Topoisomerase II makes double-strand breaks. Essential during mitosis and meiosis for proper segregation of daughter chromosomes. May play a role in regulating the period length of ARNTL/BMAL1 transcriptional oscillation (By similarity).